Peptidoglycan biosynthesis in an organism that the file does not name
Subsystem of Published model iCR744, a genome-scale metabolic model of an organism that the file does not name. It holds 1 reaction and 1 gene.
The model file names no subsystems; reactions are grouped by the subsystem or pathway that their identifiers have in BiGG, VMH, KEGG or MetaCyc, so a group may be only a fragment of its pathway.

reaction | equation | compartment | EC | gene rule | PMID
N-acetylmuramoyl-L-alanine amidase | acmama + h2o → acmam + ala-L | cytoplasm | 3.5.1.28 | Rfer_3303 | -